Organism: Shigella boydii serotype 18 (strain CDC 3083-94 / BS512)

Member: Putative bifunctional polymyxin resistance protein ArnA, gene arnA (SbBS512_E2631), UniProt B2TW38, EC 2.1.2.13, 1.1.1.305
  UDP-alpha-D-glucuronate + NAD(+) = UDP-beta-L-threo-pentopyranos-4-ulose + CO2 + NADH [RHEA:24702]
  UDP-4-amino-4-deoxy-beta-L-arabinose + (6R)-10-formyltetrahydrofolate = UDP-4-deoxy-4-formamido-beta-L-arabinose + (6S)-5,6,7,8-tetrahydrofolate + H(+) [RHEA:24706]
  Function: Bifunctional enzyme that catalyzes the oxidative decarboxylation of UDP-glucuronic acid (UDP-GlcUA) to UDP-4-keto-arabinose (UDP-Ara4O) and the addition of a formyl group to UDP-4-amino-4-deoxy-L-arabinose (UDP-L-Ara4N) to form UDP-L-4-formamido-arabinose (UDP-L-Ara4FN). The modified arabinose is attached to lipid A and is required for resistance to polymyxin and cationic antimicrobial peptides (By similarity).
Member: Probable 4-deoxy-4-formamido-L-arabinose-phosphoundecaprenol deformylase ArnD, gene arnD (SbBS512_E2632), UniProt B2TW39, EC 3.5.1.n3
  4-deoxy-4-formamido-alpha-L-arabinopyranosyl di-trans,octa-cis-undecaprenyl phosphate + H2O = 4-amino-4-deoxy-alpha-L-arabinopyranosyl di-trans,octa-cis-undecaprenyl phosphate + formate [RHEA:27734]
  Function: Catalyzes the deformylation of 4-deoxy-4-formamido-L-arabinose-phosphoundecaprenol to 4-amino-4-deoxy-L-arabinose-phosphoundecaprenol. The modified arabinose is attached to lipid A and is required for resistance to polymyxin and cationic antimicrobial peptides.
  Evidence for the pathway: by sequence model
Member: Probable 4-amino-4-deoxy-L-arabinose-phosphoundecaprenol flippase subunit ArnE, gene arnE (SbBS512_E2634), UniProt B2TW41
  Location: Cell inner membrane; Multi-pass membrane protein
  Function: Translocates 4-amino-4-deoxy-L-arabinose-phosphoundecaprenol (alpha-L-Ara4N-phosphoundecaprenol) from the cytoplasmic to the periplasmic side of the inner membrane.
  Evidence for the pathway: by sequence model
Member: 2-dehydro-3-deoxyphosphooctonate aldolase, gene kdsA (SbBS512_E1379), UniProt B2TZW3, EC 2.5.1.55
  D-arabinose 5-phosphate + phosphoenolpyruvate + H2O = 3-deoxy-alpha-D-manno-2-octulosonate-8-phosphate + phosphate [RHEA:14053]
  Location: Cytoplasm
  Evidence for the pathway: by sequence model
Member: 3-deoxy-manno-octulosonate cytidylyltransferase, gene kdsB (SbBS512_E2406), UniProt B2TUG1, EC 2.7.7.38
  3-deoxy-alpha-D-manno-oct-2-ulosonate + CTP = CMP-3-deoxy-beta-D-manno-octulosonate + diphosphate [RHEA:23448]
  Location: Cytoplasm
  Evidence for the pathway: by sequence model

Pathway: lipopolysaccharide biosynthesis (bacterial outer membrane biogenesis) in Shigella boydii serotype 18 (strain CDC 3083-94 / BS512).
